MNXR183226: reaction in the MetaNetX namespace

Reaction: (GlcA)2(GlcN)1(GlcNAc)1(S)2 (MNXM174053) + sulfate (MNXM58) = (GlcA)2(GlcN)1(GlcNAc)1(S)3 (MNXM174054) + H2O (WATER)
Not balanced or not checked.

The same reaction in each source database:
- ModelSEED rxn39870: H2O + (GlcA)2(GlcN)1(GlcNAc)1(S)3 = Sulfate + (GlcA)2(GlcN)1(GlcNAc)1(S)2
